Candidate Homo sapiens genes, from OCR of the figure and alias matching: ICAM1, TLR2, TLR4, MYD88, CD28, NLRP3, CD4, MMP2, MMP9

Caption: Pro-inflammatory effects of M1 microglia. Activated M1 microglia drive inflammation primarily through DAMP, IFNγ signaling, and NOX2 activation. DAMPs engage TLR2/4, triggering the MAL/NF-κB pathway and inducing cytokines such as TNFα and IL-6. These mediators enhance neutrophil activation via ICAM-1 on endothelial cells of the BBB, promoting NET release, microvascular occlusion, and secondary thrombosis. NF-κB also upregulates matrix metalloproteinases (MMP2, MMP9), which degrade occludin, releasing toxic fragments that induce endothelial apoptosis and compromise BBB integrity. Meanwhile, CD4+ Th1 cells secrete IFNγ, reinforcing M1 activation and establishing a feedback loop in which ROS-induced mitochondrial dysfunction amplifies NLRP3 inflammasome signaling, further sustaining neuroinflammation. The figure was created using Biorender.com, and the authors hold a publication license for its use
Paper: Microglial Polarization and Therapeutic Strategies in Post-stroke Neuroinflammation. Travis Yui Hei Chan, et al. Neurol Ther. 2025 Dec;14(6). PMC12623516, F2
Pathway figure: Pro-inflammatory effects of M1 microglia
